Pathway figure: Macrophage-specific Hippo-YAP signaling
Paper: Cell type specificity of Hippo-YAP signaling in cardiac development and disease. Jin Guan, et al. J Mol Cell Cardiol. 2025 Oct;207(NA). PMC13138687, F4
Candidate Homo sapiens genes, from OCR of the figure and alias matching: ARG1, VEGFA, MST1, HDAC3, NCOR1, TNF, CCL2

Caption: Macrophage-specific Hippo-YAP signaling. Activation of YAP/TAZ in macrophages occurs in response to several pro-inflammatory factors (e.g. LPS, IL-1β) and mechanical force, whereas resolving molecules (e.g. IL-4, IL-13) inhibit YAP/TAZ function. YAP/TAZ-TEAD stimulate inflammatory and fibrotic responses, and polarize macrophages toward an inflammatory phenotype through increased expression of pro-inflammatory cytokines and chemokines. YAP/TAZ also inhibit expression of resolving genes through HDAC3-NCor1-mediated transcriptional repression. Hippo pathway activation (i.e. RASSF1A-MST1) reduces macrophage-mediated cardiac inflammation through YAP/TAZ inhibition, as well as inhibitory phosphorylation of 5-LOX and attenuated production of LTB4. The figure was created with BioRender.com
